Caption: Figure 1.A putative model of functional coupling between T-type Ca2+ channels and APP processing. The amyloidogenic pathway is characterized by the proteolytic cleavage of APP by β-secretase (BACE1) and the resulting production of a soluble APP fragment (sAPPβ) and a 99-amino acid C-terminal fragment (C99) that is subsequently processed by γ-secretase to generate neurotoxic Aβ (Αβ40 and Αβ42) peptides that tend to aggregate and form extracellular senile plaques. In contrast, the non-amyloidogenic processing of APP by α-secretase (ADAM10) produces an 83-amino acid C-terminal fragment (C83) precluding the formation of APP, and a soluble sAPPα product with neurotrophic effects that counteract apoptotic signaling and promote synaptogenesis. In the young developing brain, activation of T-type Ca2+ channels stimulates non-amyloidogenic processing of APP, possibly by facilitating the maturation of ADAM10, which supports neuronal growth and synaptogenesis. In contrast, alteration of T-type Ca2+ channel expression in the aging brain favors amyloidogenic processing of APP and associated neuronal damages.
Paper: T-type Ca2+ channels. Juliane Proft, et al. Commun Integr Biol. 2014;7:e28424. PMC3990594, F1
Pathway figure: T-type Ca2+ channels
